A drug

Properties:
- Formula: C30H28FN7O3
- Exact mass: 553.2238
- Mol weight: 553.59

Efficacy:
- Antineoplastic, Tyrosine kinase inhibitor

Targets:
- TEK (TIE2, CD202)
- BCR-ABL [HSA_VAR:25v1]

Pathways of the targets:
- HIF-1 signaling pathway (hsa04066)
- Neurotrophin signaling pathway (hsa04722)
- Pathways in cancer (hsa05200)

Class:
- Antineoplastic
- DG01918  Tyrosine kinase inhibitor

The drug described above: Rebastinib (USAN)
KEGG drug D10334

Classification:
- Drug groups > Antineoplastic > DG01918  Tyrosine kinase inhibitor > DG01368  Rebastinib
- Target-based classification of drugs > Protein kinases > Receptor tyrosine kinases (RTK) > TIE family > TEK (TIE2, CD202)
- Target-based classification of drugs > Protein kinases > Non-receptor tyrosine kinases > ABL family > BCR-ABL [HSA_VAR:25v1]

Comment:
- Chemical structure group: DG01368

Cross-references:
- CAS: 1020172-07-9
- PubChem: 172232428
- PDB-CCD: 919[PDBj]
